Organism: Syntrophomonas wolfei subsp. wolfei (strain DSM 2245B / Goettingen)

Sub-pathway: S-adenosylmethioninamine from S-adenosyl-L-methionine
Step 1 of 1: S-adenosylmethionine decarboxylase proenzyme, gene speH (Swol_0674), UniProt Q0AZ53, EC 4.1.1.50
  S-adenosyl-L-methionine + H(+) = S-adenosyl 3-(methylsulfanyl)propylamine + CO2 [RHEA:15981]
  Cofactors: pyruvate
  Function: Catalyzes the decarboxylation of S-adenosylmethionine to S-adenosylmethioninamine (dcAdoMet), the propylamine donor required for the synthesis of the polyamines spermine and spermidine from the diamine putrescine.
  Evidence for the pathway: by sequence model

Pathway: S-adenosylmethioninamine biosynthesis (amine and polyamine biosynthesis) in Syntrophomonas wolfei subsp. wolfei (strain DSM 2245B / Goettingen).
